Target: CELSR2
Organism: Homo sapiens
Identifier: Q9HCU4
Protein name: Cadherin EGF LAG seven-pass G-type receptor 2

Regulation collected from pathway and interaction resources:
1. CELSR2 (Cadherin EGF LAG seven-pass G-type receptor 2) acts on CELSR2 [ICELLNET; PMID 17618280, 28968187]
2. TNF (Tumor necrosis factor) acts on CELSR2 [CellTalkDB; PMID 32103204]
3. hsa-miR-96 targets the mRNA of CELSR2 [miRecords; PMID 19363479]
4. Binding partners, no direction known: CRK [DOMINO, SPIKE; PMID 17474147]; GARS1 [HPRD, SPIKE; PMID 16169070]; KLF6 [HPRD, SPIKE; PMID 16169070]; NCK1 [DOMINO, SPIKE; PMID 17474147]; PHF10 [HPRD, SPIKE; PMID 16169070]; SRC [DOMINO, SPIKE; PMID 17474147]

Intercellular roles and location: adhesion, cell adhesion, cell surface, extracellular, intracellular, ligand, matrix adhesion, plasma membrane, plasma membrane transmembrane, receptor, transmembrane